# thraa, thyroid hormone receptor alpha a (Danio rerio)

Lipid-related gene in the LIPID MAPS Proteome Database (LMP011484). Gene ID 30670. UniProt Q98867.

Synonyms: tra; thra; tra1; nr1a1; thral; TR[a]1; wu:fb59g07
Similarity: Belongs to the nuclear hormone receptor family.
Similarity: Contains nuclear receptor DNA-binding domain.
GO function: sequence-specific DNA binding (IEA); steroid hormone receptor activity (IEA); thyroid hormone receptor activity (IEA); zinc ion binding (IEA)
GO component: nucleus (IEA)
Domains: Nuclear hormone receptor, ligand-binding; Nuclear hormone receptor, ligand-binding, core; Steroid hormone receptor; Thyroid hormone receptor; Zinc finger, NHR/GATA-type; Zinc finger, nuclear hormone receptor-type